RSF1: innate immunity interactions
Curated in InnateDB. Organism: Homo sapiens.

NFKB1 physically interacts with RSF1 (physical interaction). coimmunoprecipitation, epithelial cell, cervical cancer cell line, PMID 15242768